Relations of Homo sapiens PIGC in HumanCyc, through Pathway Commons
These relations were computed from reaction records, so a cited paper may support only one of the underlying steps.

PIGC catalyses a step that follows the step catalysed by CDIPT [PMID 2425833, 7680492, 8110188, 8193350, 8407896, 8806613 and 11 more]; MTMR14 [PMID 8900170, 9463366, 10944123, 16162815, 17008356, 19590496 and 2 more]; MTMR3 [PMID 8900170, 9463366, 10944123, 11676921, 16162815, 19590496 and 2 more]; PTEN [PMID 9593664]; SACM1L [PMID 8900170, 9463366, 10944123, 14527956, 16162815]; SLC35A3; SLC35B4; SLC35D2 [PMID 7680492, 8193350, 8407896, 8806613, 9325057, 9463366 and 7 more]; UAP1 [PMID 7680492, 8025165, 8193350, 8407896, 8806613, 8900170 and 11 more].
PIGC catalyses a step that precedes the step catalysed by NME1 [PMID 7680492, 8193350, 8407896, 8806613, 9325057, 9463366 and 6 more]; NME2 [PMID 7680492, 8193350, 8407896, 8806613, 9325057, 9463366 and 6 more]; NME2P1; NME3 [PMID 7680492, 8193350, 8407896, 8806613, 9325057, 9463366 and 5 more]; NME4 [PMID 9098850]; NME5; NME6 [PMID 7680492, 8193350, 8407896, 8806613, 9325057, 9463366 and 5 more]; NME7; PIGL [PMID 7680492, 8193350, 8407896, 8806613, 8900170, 9325057 and 11 more]; RRM1 [PMID 7680492, 8193350, 8407896, 8806613, 9325057, 9463366 and 7 more]; RRM2 [PMID 7680492, 8193350, 8407896, 8806613, 9325057, 9463366 and 7 more]; RRM2B.
PIGC controls consumption of UDP-N-acetyl-alpha-D-glucosamine(2-) [PMID 7680492, 8193350, 8407896, 8806613, 8900170, 9325057 and 8 more]; a 1-phosphatidyl-1D-myo-inositol.
PIGC controls production of 6-(N-acetyl-alpha-D-glucosaminyl)-1-phosphatidyl-1D-myo-inositol; UDP(3-) [PMID 7680492, 8193350, 8407896, 8806613, 8900170, 9325057 and 8 more].
PIGC is in a complex with PIGA [PMID 9463366, 10944123, 14681455, 16162815, 32156170]; PIGH [PMID 9463366, 10944123, 14681455, 16162815, 32156170]; PIGP [PMID 10944123, 14681455, 16162815, 32156170]; PIGQ [PMID 9463366, 10944123, 14681455, 16162815, 32156170]; PIGY [PMID 10944123, 14681455, 16162815, 32156170].